Measured equilibrium constants and enthalpies of enzyme-catalysed reactions
acetyl-CoA(aq) + acetoacetate(aq) = acetoacetyl-CoA(aq) + acetate(aq)
  Sramek S.J.; Frerman F.E.; Arch. Biochem. Biophys.; 181 178 (1977). Method: spectrophotometry. Buffer: Tris (0.067 mol dm-3) + HCl.
  - K' 0.13, T 298.15 K, pH 8.1, rating C

Thermodynamics of the reactions of acetate CoA-transferase (EC 2.8.3.8), NIST TECRDB.